bisphenol S
Pelophylax nigromaculatus, Comparative Toxicogenomics Database, MeSH C543008

Bisphenol S results in increased expression of mRNA:
- KLF9, THIBZ (PMID 29146198)

Interactions in context:
- bisphenol S inhibits the reaction [Triiodothyronine results in increased expression of DIO3 mRNA] (PMID 29146198)
- bisphenol S affects the reaction [Triiodothyronine results in increased expression of KLF9 mRNA] (PMID 29146198)
- bisphenol S inhibits the reaction [Triiodothyronine results in increased expression of MMP2 mRNA] (PMID 29146198)
- bisphenol S inhibits the reaction [Triiodothyronine results in increased expression of SHH mRNA] (PMID 29146198)
- bisphenol S affects the reaction [Triiodothyronine results in increased expression of THIBZ mRNA] (PMID 29146198)
- bisphenol S affects the reaction [Triiodothyronine results in increased expression of THRB mRNA] (PMID 29146198)
